# CueR regulon

Organism: Photobacterium profundum SS9
Source: RegPrecise 3
Regulator type: Transcription factor
Regulation mode: activator (repressor)
Size: 7 genes in 3 operons
Method: comparative genomics reconstruction; positions are relative to the first gene's start codon

Regulated operons:
Operon VCA0262-cusC-cusB-cusA-cusF
  Site: ACCTTACCCTTAGGGAAAGGT at -201 (score 5.5)
  VCA0262 (PBPRA1006): Conserved hypothetical protein
  cusC (PBPRA1005): Heavy metal RND efflux outer membrane protein, CzcC family
  cusB (PBPRA1004): Cobalt/zinc/cadmium efflux RND transporter, membrane fusion protein, CzcB family
  cusA (PBPRA1003): Cation efflux system protein CusA, transmembrane protein
  cusF (PBPRA1002): putative blue copper protein
Operon copA
  Site: ACCTTACACCAACCAGAAGGT at -92 (score 4.7)
  copA (PBPRA2824): Copper-translocating P-type ATPase (EC 3.6.3.4)
Operon cueR
  Site: ACCTTCTGGTTGGTGTAAGGT at -82 (score 4.7)
  cueR (PBPRA2823): Copper-responsive transcriptional regulator, MerR family

Biological process: Copper resistance
Effector: Copper ion, (Cu+)
Regulator family: MerR
Regulator locus tag: PBPRA2823
Regulog: CueR - Vibrionales
